Characterised fungal biosynthetic genes: FR901379 (FunBGCs)

Organism: Coleophoma empetri

Genes, in cluster order
- mcfE (WOZ30800.1; 331 aa, +): 2OG-Fe(II)-dependent dioxygenase McfE

References: PMID 36879280